Curated chemical-gene interactions, Comparative Toxicogenomics Database
Organism: Ovis aries

The compound results in decreased activity of protein:
- PTGS1 (PMID 20041722)

Compound: Pyridoxamine (MeSH D011733)
